Pathway figure: Proposed metabolic and hemodynamic changes induced by caloric restriction (CR)
Paper: Caloric restriction increases ketone bodies metabolism and preserves blood flow in aging brain. Ai-Ling Lin, et al. Neurobiol Aging. 2015 Jul;36(7):2296-2303. PMC4457572, Fig. 4

Caption: Proposed metabolic and hemodynamic changes induced by caloric restriction (CR). This figure shows the comparison between old control and CR rats. CR downregulated glucose metabolic pathway (with reduced glucose uptake, glycolysis, lactate, and glucose-glycogen recycling) but upregulated ketogenic pathway. The ketone bodies may come from astrocytic fatty acid oxidation or blood stream. Ketone bodies are converted to acetoacetate and then further metabolized to acetyl-CoA. The altered metabolic pathway resulted in enhanced TCA cycle flux and glutamate-glutamine recycling (Vcyc(tot)) between neurons and astrocytes. Elevated CBF may be due to enhanced neuronal activity and increased ketone bodies levels. *This was shown in our previous study (). Abbreviations: BHB, β-hydroxybutyrate; CBF, cerebral blood flow; TCA, tricarboxylic acid.
